# probable aldehyde dehydrogenase (PA1601)

Organism: Pseudomonas aeruginosa PAO1
Location: Cytoplasmic Membrane
General function: oxidation-reduction process
Specific function: oxidoreductase activity

## Reactions
2-Me-Branched-234-Sat-FALD + NAD+ + Water => 2-Me-Branched-234-Sat-FA + NADH + Hydrogen ion
Odd-Straight-Chain-234-Sat-FALD + NAD+ + Water => Odd-Straight-Chain-234-Sat-FA + NADH + Hydrogen ion
Aldehydes + NAD+ + Water => Carboxylates + NADH + Hydrogen ion
Aldehydes + NADP+ + Water => Carboxylates + NADPH + Hydrogen ion

## Gene Ontology
Function: oxidoreductase activity
Process: oxidation-reduction process